A lipid-related gene of Arabidopsis thaliana (LIPID MAPS Proteome Database).

EC Number: 2.7.1.134
Catalytic Activity: ATP + 1D-myo-inositol 1,3,4-trisphosphate = ADP + 1D-myo-inositol 1,3,4,5-tetrakisphosphate. {ECO:0000269 PubMed:9126335}.
Catalytic Activity: ATP + 1D-myo-inositol 1,3,4-trisphosphate = ADP + 1D-myo-inositol 1,3,4,6-tetrakisphosphate. {ECO:0000269 PubMed:9126335}.
Catalytic Activity: ATP + 1D-myo-inositol 3,4,5,6- tetrakisphosphate = ADP + 1D-myo-inositol 1,3,4,5,6- pentakisphosphate. {ECO:0000269 PubMed:9126335}.
Cofactor: Name=Mg(2+); Xref=ChEBI:CHEBI:18420; Evidence={ECO:0000250}; Note=Binds 2 magnesium ions per subunit. {ECO:0000250};
Function: Kinase that can phosphorylate various inositol polyphosphate such as Ins(3,4,5,6)P4 or Ins(1,3,4)P3. Phosphorylates Ins(3,4,5,6)P4 at position 1 to form Ins(1,3,4,5,6)P5. This reaction is thought to have regulatory importance, since Ins(3,4,5,6)P4 is an inhibitor of plasma membrane Ca(2+)-activated Cl(-) channels, while Ins(1,3,4,5,6)P5 is not (By similarity). Also phosphorylates Ins(1,3,4)P3 on O-5 and O-6 to form Ins(1,3,4,6)P4, an essential molecule in the hexakisphosphate (InsP6) pathway. {ECO:0000250}.
Similarity: Belongs to the ITPK1 family. {ECO:0000305}.
Similarity: Contains 1 ATP-grasp domain. {ECO:0000255 PROSITE- ProRule:PRU00409}.
Subunit: Monomer. {ECO:0000250}.
KEGG pathways: Inositol phosphate metabolism
Reactome pathways: Synthesis of IP3 and IP4 in the cytosol; Synthesis of pyrophosphates in the cytosol
GO function: ATP binding (IEA); inositol-1,3,4-trisphosphate 5-kinase activity (IDA); inositol-1,3,4-trisphosphate 6-kinase activity (IDA); inositol tetrakisphosphate 1-kinase activity (IEA); magnesium ion binding (IEA)
GO process: inositol phosphorylation (IDA); inositol trisphosphate metabolic process (IEA); myo-inositol hexakisphosphate biosynthetic process (IMP)
GO component: cytosol (IDA)
Domains: ATP-grasp fold; Inositol-tetrakisphosphate 1-kinase; Inositol-tetrakisphosphate 1-kinase, plant

Name of this entry: AT5G16760, inositol-tetrakisphosphate 1-kinase 1 (Arabidopsis thaliana).